MNXR123910: reaction in the MetaNetX namespace

Reaction: a reduced two electron carrier + an oxidized thioredoxin = a reduced thioredoxin + Acceptor
Not balanced or not checked.
Compounds:
- a reduced two electron carrier (MNXM36; metacycM:Donor-H2), H4*, charge 0, SMILES [H][*]([H])([H])[H]
- an oxidized thioredoxin (MNXM729078; metacycM:Ox-Thioredoxin), C10H12N4O4S2*4, charge 0, SMILES [*]NC1CSSCC(C([*])=O)NC(=O)C([*])NC(=O)C([*])NC1=O
- a reduced thioredoxin (MNXM741335; metacycM:Red-Thioredoxin), C10H14N4O4S2*4, charge 0, SMILES [*]NC(CS)C(=O)NC([*])C(=O)NC([*])C(=O)NC(CS)C([*])=O
- Acceptor (MNXM8975; keggC:C00028)

The same reaction in each source database:
- MetaCyc THIOREDOXIN-RXN: an oxidized thioredoxin + a reduced two electron carrier <= a reduced thioredoxin + an oxidized electron carrier
